Relations of Homo sapiens SNORA53 in Comparative Toxicogenomics Database, through Pathway Commons

SNORA53 is affected by DDT [PMID 25014179]; cisplatin [PMID 27392435]; cyclosporin A [PMID 27989131]; versicolorin A [PMID 32106047].